enabled by YGR125W Scer
GO-CAM causal activity model. Organism: Saccharomyces cerevisiae S288C.
Gene products: VSB1

Activities in causal order:
1. activity of VSB1 [PMID 32776922]
   is causally upstream of or within step 2 (basic amino acid transmembrane import into vacuole) [PMID 32776922]

2. basic amino acid transmembrane import into vacuole
   input: arginine [PMID 32776922]
   occurs in: fungal-type vacuole membrane [PMID 32776922]